Organism: Deinococcus-Thermus
Source: RegPrecise 3
Regulator type: Transcription factor
Regulation mode: repressor
Genomes: Thermus thermophilus HB27 (5 genes); Deinococcus geothermalis DSM 11300 (5 genes); Deinococcus deserti VCD115 (5 genes)
Most common sites: TCTTGCAAGCGCTTTCAACA, TTTTGCAACCGCTTTCAGAT, GTTGACAAGCGCTTTCAAAG, TCTTGACAGCGCTTTCAAAA

Regulated gene orthologs, most conserved first:
- bglR (Transcriptional regulator for beta-glucoside utilization, LacI family): 3 of 3 genomes (TTP0038, Dgeo_2858, Deide_00590)
- bglE (Predicted beta-glucoside ABC transporter, periplasmic component): 3 of 3 genomes (TTP0039, Dgeo_2859, Deide_00580)
- bglF (Predicted beta-glucoside ABC transporter, permease component): 3 of 3 genomes (TTP0040, Dgeo_2860, Deide_00570)
- bglG (Predicted beta-glucoside ABC transporter, permease component): 3 of 3 genomes (TTP0041, Dgeo_2861, Deide_00560)
- bglB (Beta-glucosidase (EC 3.2.1.21)): 3 of 3 genomes (TTP0042, Dgeo_2862, Deide_00550)

Regulog: BglR - Deinococcus-Thermus
Biological process: Beta-glucosides utilization
Effector: Beta-glucoside
Regulator family: LacI
